A glycan

## Properties
Mass: 3537.2
Composition: (Gal)4 (GlcNAc)6 (Man)3 (Neu5Ac)4

The glycan described above: (Gal)4 (GlcNAc)6 (Man)3 (Neu5Ac)4
KEGG glycan G03727

## Cross-references
CCSD
GlyTouCan: G55867TY
JCGGDB: JCGG-STR010400
